Candidate Homo sapiens genes, from OCR of the figure and alias matching: RHO, EIF5A2, ACSS2, FASN, MTA1

Caption: unctions and subsequent pathways of eukaryotic initiation factor 5A2 in human digestive system neoplasms. Overexpression of Eukaryotic initiation factor 5A2 (eIF5A2) induces epithelial–mesenchymal transition (EMT) by enhancing RhoA/Rac1-GTPase and ITP60 GNC5-MTA1 activity in hepatocellular carcinoma (HCC). Overexpression of EIF5A2 also promotes colorectal carcinoma and gastric cancer cell aggressiveness by upregulating the C-myc/MTA axis to induce EMT. Increased expression of eIF5A2 contributes to angiogenesis in esophageal squamous cell carcinoma via the P38 MAPK/MMP2 pathway. eIF5A2 promotes cell proliferation and triggers cellular metabolic reprogramming in HCC cells, including glucose metabolism and fatty acid biosynthesis via upregulation of FASN and ACSS2. In HCC, eIF5A2 stimulates rearrangement of the cytoskeleton through activation of the RhoA/Rac1 GTPase signaling pathway. eIF5A2: Eukaryotic initiation factor 5A2; EMT: Epithelial–mesenchymal transition.
Paper: Eukaryotic initiation factor 5A2 and human digestive system neoplasms. Qing-Bin Meng, et al. World J Gastrointest Oncol. 2019 Jun 15;11(6):449-458. PMC6580320, Figure 1
Pathway figure: unctions and subsequent pathways of eukaryotic initiation factor 5A2 in human digestive system neoplasms
